MNXR133665: carbonyl reductase (NADPH)

Reaction: Unknown (MNXM1104963) + NADP(+) (MNXM5) = Ethyl pyruvate (MNXM52836) + NADPH (MNXM738702)
Not balanced or not checked.
Compounds:
- Unknown (MNXM1104963; sabiorkM:7)
- NADP(+) (MNXM5; chebi:58349), C21H25N7O17P3, charge -3, SMILES NC(=O)C1=CC=C[N+]([C@@H]2O[C@H](COP(=O)([O-])OP(=O)([O-])OC[C@H]3O[C@@H](N4C=NC5=C4N=CN=C5N)[C@H](OP(=O)([O-])[O-])[C@@H]3O)[C@@H](O)[C@H]2O)=C1
- Ethyl pyruvate (MNXM52836; chebi:173421), C5H8O3, charge 0, SMILES CCOC(=O)C(C)=O
- NADPH (MNXM738702; chebi:57783), C21H26N7O17P3, charge -4, SMILES NC(=O)C1=CN([C@@H]2O[C@H](COP(=O)([O-])OP(=O)([O-])OC[C@H]3O[C@@H](N4C=NC5=C4N=CN=C5N)[C@H](OP(=O)([O-])[O-])[C@@H]3O)[C@@H](O)[C@H]2O)C=CC1
EC numbers: 1.1.1.184 (carbonyl reductase (NADPH))

The same reaction in each source database:
- SABIO-RK 8061: H+ + NADPH + Ethyl pyruvate = Unknown + NADP+
